Vitamin B12 metabolism (part 1 of 2)
Organism: Homo sapiens. WikiPathways WP1533.
Classified as: pernicious anemia; cobalamin metabolic pathway

Vitamin B12 is a water soluble, organic compound and essential nutrient involved in the everyday functioning of the nervous system and the brain. 

Vitamin B12 is involved in the preservation and regeneration of the myelin shealth - the protective fatty layer that acts as an insulator in nerve axons.

Animals store vitamin B12 in liver and muscle and therefore eggs, milk, meat, liver are sources of the vitamin.

Problems in metabolism of vitamin B12 lead to "persistent" lack of energy to perform every day tasks. 

The genes and pathways highlighted above describe several routes through which genes and metabolites involved in B12 metabolism are interconnected.

Central B12 metabolism nodes include folate metabolism and the synthesis of the citric acid cycle intermediates and succinyl-CoA, cyanocobalamin into methylcobalamin conversion, tyrosine nitration and riboflavin pathways.

Proteins on this pathway have targeted assays available via the CPTAC Assay Portal.

Interactions (the order is not curated; it follows the arrows of the diagram):
1. TCN2* is linked to TCN2* (From intracellular part to the plasma)
2. Vitamin B12/Cobalamin => Cbl/HC (bound by HC (TCN1))
3. Vitamin B12/Cobalamin -> Methylcob(III)alamin (dashed line; is composed of)
4. Vitamin B12/Cobalamin modifies CRP
5. Vitamin B12/Cobalamin -> Cob(I)alamin (dashed line; is composed of)
6. Vitamin B12/Cobalamin modifies Methylmalonic acid
7. Vitamin B12/Cobalamin -> Cob(II)alamin (dashed line; is composed of)
8. Vitamin B12/Cobalamin -> Adenosylcobalamin (dashed line; is composed of)
9. Vitamin B12/Cobalamin modifies Homocysteine
10. Vitamin B12/Cobalamin modifies Fibrinogen:FGA:FGB:FGG complex
11. Vitamin B12/Cobalamin modifies TNFa
12. Vitamin B12/Cobalamin modifies INS
13. Vitamin B12/Cobalamin modifies LDL-C
14. Vitamin B12/Cobalamin modifies IL6
15. Vitamin B12/Cobalamin is linked to Vitamin B12 / cobalamin (From intracellular part to the plasma)
16. Cbl/HC => Cbl/IF (bound by IF* (CBLIF))
17. Cbl/IF -> Cbl/TC (bound by TCN2*)
18. Cbl/TC is linked to Cbl/TC (From intracellular part to the plasma)
19. Methylcob(III)alamin is linked to Methylcob(III)alamin (From intracellular part to the plasma)
20. CRP stimulates sICAM-1 (ICAM1)
21. Cob(I)alamin -> Methylcob(III)alamin
22. Cob(I)alamin -> Cob(II)alamin (catalysed by CBR)
23. Cob(II)alamin -> Methylcob(III)alamin (stimulated by S-Adenosylmethionine; catalysed by MSR* (MTRR))
24. Cob(II)alamin + NADPH -> Cob(I)alamin + NADP+ (stimulated by S-Adenosylmethionine; requires FAD)
25. Cob(II)alamin -> Adenosylcobalamin (catalysed by MMAB)
26. Cob(II)alamin -| MTR*
27. Adenosylcobalamin is linked to Adenosylcobalamin (From intracellular part to the plasma)
28. Methylmalonic acid is linked to Methylmalonic acid (From intracellular part to the plasma)
29. Homocysteine -> Methionine (requires 5-methyl-THF, Zinc, Methylcob(III)alamin; catalysed by MTR*)
30. Homocysteine modifies Methylmalonic acid; Methylmalonic acid modifies Homocysteine
31. Homocysteine modifies Pyridoxal 5'-phosphate
32. Homocysteine modifies Creatinine
33. Homocysteine -> Cystathionine (catalysed by CBS; requires Serine, Pyridoxal 5'-phosphate)
34. Homocysteine stimulates Factor VII (F7)
35. Homocysteine stimulates MCP1 (CCL2)
36. Homocysteine is linked to Homocysteine (From intracellular part to the plasma)
37. Methionine -> S-Adenosylmethionine (catalysed by MAT (MAT1A))
38. Methionine is linked to Methionine (From intracellular part to the plasma)
39. S-Adenosylmethionine => S-Adenosylhomocysteine
40. S-Adenosylmethionine is linked to S-Adenosylmethionine (From intracellular part to the plasma)
41. S-Adenosylhomocysteine is linked to S-Adenosylhomocysteine (From intracellular part to the plasma)
42. Pyridoxal 5'-phosphate modifies CRP
43. Pyridoxal 5'-phosphate modifies Fibrinogen:FGA:FGB:FGG complex
44. Pyridoxal 5'-phosphate -> PGE1
45. Pyridoxal 5'-phosphate -| IL6
46. Pyridoxal 5'-phosphate is linked to Pyridoxal 5'-phosphate (From intracellular part to the plasma)
47. Fibrinogen:FGA:FGB:FGG complex -> Fibrin (catalysed by Thrombin (F2))
48. Fibrinogen:FGA:FGB:FGG complex is linked to Fibrinogen (From intracellular part to the plasma)
49. Fibrin -> D-dimer (catalysed by PLG)
50. Fibrin is linked to Fibrin (From intracellular part to the plasma)
51. D-dimer is linked to D-dimer (From intracellular part to the plasma)
52. PGE1 is linked to PGE1 (From intracellular part to the plasma)
53. IL6 stimulates CRP
54. IL6 stimulates Fibrinogen:FGA:FGB:FGG complex
55. IL6 is linked to IL6 (From intracellular part to the plasma)
56. Creatinine modifies Cbl/TC
57. Creatinine is linked to Creatinine (From intracellular part to the plasma)
58. Cystathionine -> Cysteine (catalysed by CTH)
59. Factor VII (F7) stimulates Thrombin (F2)
60. Factor VII (F7) is linked to Factor VII (F7) (From intracellular part to the plasma)
61. Thrombin (F2) is linked to Thrombin (F2) (From intracellular part to the plasma)
62. MCP1 (CCL2) is linked to MCP1 (CCL2) (From intracellular part to the plasma)
63. TNFa stimulates PGE2
64. TNFa stimulates sICAM-1 (ICAM1)
65. TNFa -| INSR
66. TNFa is linked to TNFa (From intracellular part to the plasma)
67. PGE2 is linked to PGE2 (From intracellular part to the plasma)
68. INSR is linked to INS
69. INS is linked to INS (From intracellular part to the plasma)
70. LDL-C is linked to LDL-C (From intracellular part to the plasma)
71. Zinc is linked to Zinc (From intracellular part to the plasma)
72. CUBN is linked to Cbl/IF
73. CUBN stimulates RANTES (CCL5)
74. CUBN binds ALB
75. CUBN binds APOA1 (this step binds HDL)
76. CUBN stimulates MCP1 (CCL2)
77. RANTES (CCL5) is linked to RANTES (CCL5) (From intracellular part to the plasma)
78. ALB -> Fructosamine
79. ALB is linked to ALB (From intracellular part to the plasma)
80. Fructosamine is linked to Fructosamine (From intracellular part to the plasma)
81. APOA1 => APOA1-NO2Tyr (stimulated by MPO)
82. APOA1 -> HDL/APOA1 (bound by HDL)
83. APOA1 is linked to APOA1 (From intracellular part to the plasma)
84. HDL/APOA1 => HDL-C (stimulated by ABCA1; bound by Cholesterol)
85. HDL-C is linked to HDL-C (From intracellular part to the plasma)
86. Megalin (LRP2) is linked to Cbl/TC
87. Megalin (LRP2) binds ALB
88. D-Methylmalonyl-CoA -> Methylmalonic acid (catalysed by MM-CoA-H)
89. D-Methylmalonyl-CoA -> L-Methylmalonyl-CoA (catalysed by MCEE)
90. L-Methylmalonyl-CoA -> Succinyl-CoA (catalysed by MUT (MMUT); requires Adenosylcobalamin)
91. Serine is linked to Serine (From intracellular part to the plasma)
92. [Prostaglandin metabolism] -> PGE1 (dashed line; is composed of)
93. [Prostaglandin metabolism] -> PGE2 (dashed line; is composed of)
94. [Prostaglandin metabolism] -> PGF2a (dashed line; is composed of)
95. [Prostaglandin metabolism] -> Thromboxane A2 (dashed line; is composed of)
96. PGF2a is linked to PGF2a (From intracellular part to the plasma)
97. Thromboxane A2 => Thromboxane B2
98. Thromboxane B2 is linked to Thromboxane B2 (From intracellular part to the plasma)
99. NADP+ is linked to NADP+ (From intracellular part to the plasma)
100. NADPH is linked to NADPH (From intracellular part to the plasma)
101. SOD3 is linked to SOD3 (From intracellular part to the plasma)
102. N2O -| MUT (MMUT)
103. N2O -| MTR*
104. Ascorbic acid -| PGE2
105. Ascorbic acid is linked to Ascorbic acid (From intracellular part to the plasma)
106. PAI-1 (SERPINE1) -| tPA (PLAT)
107. PAI-1 (SERPINE1) is linked to PAI-1 (SERPINE1) (From intracellular part to the plasma)
108. tPA (PLAT) stimulates PLG
109. tPA (PLAT) is linked to tPA (PLAT) (From intracellular part to the plasma)
110. PLG is linked to PLG (From intracellular part to the plasma)
111. ACT (SERPINA3) -| LDLR
112. ACT (SERPINA3) is linked to ACT (SERPINA3) (From intracellular part to the plasma)
113. LDLR is linked to LDL
114. LDL => oxLDL (stimulated by MPO, Homocysteine; inhibited by HDL)
115. LDL stimulates MCP1 (CCL2) (inhibited by HDL)
116. LDL is linked to LDL (From intracellular part to the plasma)
117. oxLDL is linked to oxLDL (From intracellular part to the plasma)
118. a-Tocopherol -| PGE2
119. a-Tocopherol is linked to a-Tocopherol (From intracellular part to the plasma)
120. Group object (NFKB2:RELA:NFKB1 complex) is required for sICAM-1 (ICAM1)
121. Group object (NFKB2:RELA:NFKB1 complex) is required for IL10 (IFNG) (this step is required for IL6; this step is required for TNFa; this step is required for RANTES (CCL5); this step is required for IL1B)
122. IL10 (IFNG) is linked to IL10 (IFNG) (From intracellular part to the plasma)
123. (NO, NO₃⁻, NO₂, HNO₂, N2O, ONOO-ONOOH) -| Methylcob(III)alamin
124. (NO, NO₃⁻, NO₂, HNO₂, N2O, ONOO-ONOOH) -| 5-methyl-THF
125. 5-methyl-THF modifies Homocysteine
126. 5-methyl-THF -> THF (catalysed by MTR*)
127. 5-methyl-THF modifies Fibrinogen:FGA:FGB:FGG complex
128. 5-methyl-THF is linked to 5-methyl-THF (From intracellular part to the plasma)
129. THF => 5,10-Methylene-THF (catalysed by SHMT (SHMT2))
130. 5,10-Methylene-THF + NADPH -> 5-methyl-THF + NADP+ (catalysed by MTHFR*)
131. VLDL is linked to VLDL (From intracellular part to the plasma)
132. O₂ -> H₂O₂ (catalysed by Group object (SOD3, SOD1, SOD2))
133. H₂O₂ -> HOCl (catalysed by MPO; requires Chlorine; bound by NO)
134. [DNA Oxidation] -> (H₂O₂, O₃, HOCl, O₂) (dashed line; is composed of)
135. [DNA Oxidation] -> 8-OHdG (dashed line; is composed of)
136. 8-OHdG is linked to 8-OHdG (From intracellular part to the plasma)
137. Glucose binds HBA1
138. Glucose stimulates INS
139. Glucose binds HBB
140. Glucose binds ALB
141. Glucose is linked to Glucose (From intracellular part to the plasma)
142. HBA1 -> HbA1c
143. HbA1c is linked to HbA1c (From intracellular part to the plasma)
144. HBB -> HbA1c
145. vitamin D modifies LDL-C
146. vitamin D is linked to vitamin D (From intracellular part to the plasma)
147. Chlorine is linked to Chlorine (From intracellular part to the plasma)
148. [Protein tyrosine nitration] -> Nitrogen Compunds (dashed line; is composed of)
149. [Protein tyrosine nitration] -> Nitrotyrosine (dashed line; is composed of)
150. [Protein tyrosine nitration] -> APOA1-NO2Tyr (dashed line; is composed of)
151. Nitrogen Compunds -> Nitrotyrosine (dashed line; is composed of)
152. Riboflavin modifies LDL-C
153. Riboflavin is linked to Riboflavin (From intracellular part to the plasma)
154. IL1B stimulates PGE2
155. IL1B is linked to IL1B (From intracellular part to the plasma)
156. [Lipoprotein metabolism] -> APOE (dashed line; is composed of)
157. [Lipoprotein metabolism] -> APOB (dashed line; is composed of)
158. [Lipoprotein metabolism] -> LDL (dashed line; is composed of)
159. [Lipoprotein metabolism] -> oxLDL (dashed line; is composed of)
160. [Lipoprotein metabolism] -> APOA1 (dashed line; is composed of)
161. [Lipoprotein metabolism] -> SAA1 (dashed line; is composed of)
162. [Lipoprotein metabolism] -> SAA2 (dashed line; is composed of)
163. [Lipoprotein metabolism] -> SAA3 (SAA3P) (dashed line; is composed of)
164. [Lipoprotein metabolism] -> SAA4 (dashed line; is composed of)
165. APOE binds LDLR
166. APOE modifies TAG
167. TAG is linked to TAG (From intracellular part to the plasma)
168. APOB -> VLDL/APOB (bound by VLDL)
169. APOB => LDL/APOB (bound by LDL)
170. APOB is linked to APOB (From intracellular part to the plasma)
171. VLDL/APOB => VLDL-TAG (bound by TAG)
172. VLDL-TAG is linked to VLDL-TAG (From intracellular part to the plasma)
173. LDL/APOB => LDL-C (bound by Cholesterol)
174. SAA1 -> HDL/SAA
175. HDL/SAA => HDL-C (stimulated by ABCA1, SRB1 (SCARB1))
176. SAA2 -> HDL/SAA
177. SAA3 (SAA3P) -> HDL/SAA
178. SAA4 -> HDL/SAA
179. [Lipid peroxidation] stimulates CRP
180. [Lipid peroxidation] -> oxLDL (dashed line; is composed of)
181. [Lipid peroxidation] -> F2-Isoprostane (dashed line; is composed of)
182. F2-Isoprostane -> 8-Isoprostaglandin F2a (dashed line; is composed of)
183. F2-Isoprostane is linked to F2-Isoprostane (From intracellular part to the plasma)
184. 8-Isoprostaglandin F2a is linked to 8-Isoprostaglandin F2a (From intracellular part to the plasma)
185. HDL binds HDL/SAA
186. HDL is linked to HDL (From intracellular part to the plasma)
187. Cholesterol is linked to Cholesterol (From intracellular part to the plasma)

Also drawn, without a connecting line: NO₃⁻; Ascorbic acid; NO₂; ONOO-ONOOH; HNO₂; Thromboxane B2; O₃

Genes and proteins (54): CCL2, NFKB2, CBLIF, TCN2, RELA, TCN1, LRP2, CUBN, NFKB1, MMAB, MAT1A, MTR, MCEE, MTRR, MMUT, SHMT2, CBS, MPO, SERPINE1, PLAT, PLG, F2, F7, SOD3, CTH, MTHFR, SOD1, SERPINA3, LDLR, APOB, SCARB1, ABCA1, SAA4, SAA3P, APOA1, SAA1, APOE, SAA2, SOD2, TNF, IL1B, INSR, IL6, IFNG, ALB, INS, CCL5, HBA1, ICAM1, HBB, CRP, FGA, FGB, FGG

Metabolites: PGE2, Thromboxane B2, PGF2a, 8-Isoprostaglandin F2a, F2-Isoprostane, a-Tocopherol, PGE1, Thromboxane A2, NADH, NADP+, Cysteine, H₂O₂, 5,10-Methylene-THF, Creatinine, 5-methyl-THF, THF, NADPH, NAD, Homocysteine, Pyridoxal 5'-phosphate, Serine, LDL, VLDL-TAG, HDL-C, VLDL, HDL, LDL/APOB, VLDL/APOB, oxLDL, LDL-C, Cholesterol, TAG, HDL/SAA, HDL/APOA1, Adenosylcobalamin, Methylcob(III)alamin, Vitamin B12/Cobalamin, Cob(II)alamin, Vitamin B12 / cobalamin, Cob(I)alamin, FAD, 8-OHdG, Chlorine, vitamin D, Cystathionine, Zinc, NO, NO₃⁻, NO₂, O₃, HOCl, HNO₂, N2O, Fibrin, Riboflavin, O₂, S-Adenosylhomocysteine, Methionine, S-Adenosylmethionine, Succinyl-CoA, Methylmalonic acid, Cbl/TC, L-Methylmalonyl-CoA, Cbl/IF, Cbl/HC, D-Methylmalonyl-CoA, Nitrotyrosine, ONOO-ONOOH, Fructosamine, Glucose, Ascorbic acid

Linked pathways: Protein tyrosine nitration; Prostaglandin metabolism; Lipoprotein metabolism; Lipid peroxidation; DNA Oxidation
Diagram labels: Intracellular; Plasma; Legend; Micronutrients; Selenoproteins; Enzymes; Other proteins; Cofactors; Metabolites; Transcription factor; Process or metabolism involved in Se Pathway; Overarching process; Selenium status; Catalysis; Reaction; Conversion; Cofactor conversion; Necessary stimulation; Stimulation; Inhibition; Binding; Cleavage; Negative Effect; Is composed of; From intracellular to plasma; Biomarker for; Protein*; Protein with polymorphism
Notes on components:
- PGE2: Prostaglandin E2
- MCP1 (CCL2): Monocyte Chemotactic Protein 1
- PGF2a: Prostaglandin F2a
- NFKB2: nuclear factor of kappa light polypeptide gene enhancer in B-cells 2
- IF* (CBLIF): gastric intrinsic factor (vitamin B synthesis)
- IF* (CBLIF): Also known as GIF
- TCN2*: transcobalamin II; macrocytic anemia
- PGE1: Prostaglandin E1
- RELA: nuclear factor of kappa light polypeptide gene enhancer in B-cells 3, p65
- HC (TCN1): transcobalamin I (vitamin B12 binding protein, R binder family)
- Megalin (LRP2): Low density lipoprotein receptor-related protein 2
- CUBN: cubilin (intrinsic factor-cobalamin receptor)
- NFKB1: nuclear factor NF-kappa-B p50 subunit
- MM-CoA-H: (S)-methylmalonyl-CoA hydrolase
- CBR: cob(II)alamin reductase
- MMAB: methylmalonic aciduria (cobalamin deficiency) cblB type
- MMAB: Also known as ATR
- MAT (MAT1A): Methionine adenosyltransferase
- MTR*: 5-methyltetrahydrofolate-homocysteine methyltransferase
- MTR*: Also known as MS
- MCEE: methylmalonyl CoA epimerase
- MSR* (MTRR): 5-methyltetrahydrofolate-homocysteine methyltransferase reductase
- MUT (MMUT): methylmalonyl Coenzyme A mutase
- MUT (MMUT): Also known as MCM
- SHMT (SHMT2): Serine hydroxymethyltransferase
- CBS: cystathionine-beta-synthase
- NADH: Reduced nicotinamide adenine diphosphate
- NADP+: Nicotinamide adenine dinucleotide phosphate-Oxidized
- MPO: Myeloperoxidase
- PAI-1 (SERPINE1): Serpin peptidase inhibitor, clade E (nexin, plasminogen activator inhibitor type 1), member 1
- tPA (PLAT): plasminogen activator, tissue
- Thrombin (F2): coagulation factor II (thrombin)
- Factor VII (F7): coagulation factor VII (serum prothrombin conversion accelerator)
- H₂O₂: Hydrogen peroxide
- 5,10-Methylene-THF: 5,10-Methylenetetrahydrofolate
- Creatinine: Creatine anhydride
- Creatinine: A breakdown product of creatine phosphate in muscle
- 5-methyl-THF: 5-methyltetrahydrofolate
- 5-methyl-THF: Predominant food folate
- SOD3: superoxide dismutase 3, extracellular
- CTH: cystathionase
- THF: Tetrahydrofolic acid
- NADPH: Nicotinamide adenine dinucleotide phosphate-Reduced
- NAD: Nicotinamide adenine dinucleotide
- MTHFR*: 5,10-methylenetetrahydrofolate reductase
- MTHFR*: Homozygous of (MTHFR) 677C-T variant may have enzyme activities up to 50% lower than those without the polymorphism increasing the risk of hyperhomocysteinemia
- SOD1: superoxide dismutase 1, soluble
- LDL: low-density lipoprotein
- ACT (SERPINA3): alpha-1-antichymotrypsin
- ACT (SERPINA3): serpin peptidase inhibitor, clade A (alpha-1 antiproteinase, antitrypsin), member 3
- VLDL-TAG: very-low-density lipoprotein-triglyceride
- VLDL-TAG: Triglyceride transport
- LDLR: low density lipoprotein receptor
- HDL-C: high-density lipoprotein cholesterol
- HDL-C: Cholesterol transport
- VLDL: very-low-density lipoprotein
- HDL: high-density lipoprotein
- APOB: apolipoprotein B
- SRB1 (SCARB1): scavenger receptor class B, member 1
- LDL/APOB: low-density lipoprotein
- LDL/APOB: LDL particle contains 1 molecule of apo B
- VLDL/APOB: very-low-density lipoprotein
- VLDL/APOB: The VLDL is produced in the liver, contains one molecule of apoB100
- oxLDL: oxidized low-density lipoprotein
- LDL-C: low-density lipoprotein cholesterol
- ABCA1: ATP-binding cassette, sub-family A (ABC1), member 1
- SAA4: serum amyloid A4, constitutive
- SAA3 (SAA3P): serum amyloid A3 pseudogene
- TAG: Triacylglycerol
- APOA1: apolipoprotein A-I
- SAA1: serum amyloid A1
- HDL/SAA: high-density lipoprotein
- HDL/SAA: SAA circulates in plasma as a constituent of high density lipoproteins (HDL).
- APOE: apolipoprotein A-I
- APOA1-NO2Tyr: Nitrotyrosinated apolipoprotein A-I
- SAA2: serum amyloid A2
- HDL/APOA1: high-density lipoprotein
- HDL/APOA1: ApoA-I is present on the majority of HDL particles and constitutes aprox 70% of the apolipoprotein content of HDL particles
- Cob(II)alamin: oxidized cobalamin
- Cob(I)alamin: Reduced cobalamin
- FAD: Flavin adenine dinucleotide
- 8-OHdG: 8-Hydroxy-deoxyguanosine
- SOD2: superoxide dismutase 2, mitochondrial
- NO₂: Nitrogen dioxide
- N2O: Dinitrogen oxide
- N2O: Nitrous oxide
- TNFa: tumor necrosis factor (TNF superfamily, member 2)
- HbA1c: Glycated hemoglobin
- IL1B: interleukin 1, beta
- INSR: Insulin receptor
- IL6: interleukin 6 (interferon, beta 2)
- IL10 (IFNG): interferon, gamma
- RANTES (CCL5): chemokine (C-C motif) ligand 5
- HBA1: hemoglobin, alpha 1
- sICAM-1 (ICAM1): soluble intercellular adhesion molecule 1
- HBB: hemoglobin, beta
- CRP: C-reactive protein, pentraxin-related
- Riboflavin: Also known as vitamin B2
- Methylmalonic acid: Methylmalonate
- Cbl/TC: Cobalamin Transcobalamin complex
- Cbl/IF: Cobalamin Intrinsic factor complex
- Cbl/HC: Cobalamin haptocorrin complex
- Cbl/TC: Holotranscobalamin
- ONOO-ONOOH: Peroxynitrite
Literature for components:
- PGE2: PMID 18420277, 12432931, 9159205
- Thromboxane B2: PMID 3790723
- MCP1 (CCL2): PMID 19625220, 19940234, 15631778
- PGF2a: PMID 18420277, 12432932
- 8-Isoprostaglandin F2a: PMID 18522490
- [Protein tyrosine nitration]: PMID 19415921
- IF* (CBLIF): PMID 16846473, 9587028, 17163662, 14695536
- TCN2*: PMID 16846473, 9587028, 17163662, 15782407, 19373259, 12816923, 16239338, 18226574
- F2-Isoprostane: PMID 18522490
- a-Tocopherol: PMID 2992548, 11121721, 9730949, 11325678, 17311055, 1492101
- MCP1 (CCL2): PMID 19625220, 19940234
- [Lipoprotein metabolism]: PMID 18987785, 1597321
- [Lipid peroxidation]: PMID 10064852, 17960332
- PGE1: PMID 9627909, 12831960
- TCN2*: PMID 16846473, 9587028, 17163662, 15782407, 19373259, 12816923, 16239338
- [DNA Oxidation]: PMID 2602371
- HC (TCN1): PMID 17163662, 16846473, 9587028
- Megalin (LRP2): PMID 16846473, 11832420, 11012887
- CUBN: PMID 16846473, 9587028, 17163662, 10468579, 11012887, 15631778
- Thromboxane A2: PMID 3790723, 18420277, 12432933
- MM-CoA-H: PMID 6885824
- CBR: PMID 11472746, 4390543
- MMAB: PMID 17163662
- MAT (MAT1A): PMID 10720158
- MTR*: PMID 19450180, 10833329, 17163662, 10377254, 6107306
- MSR* (MTRR): PMID 11472746, 18226574
- MUT (MMUT): PMID 16846473, 18563633
- SHMT (SHMT2): PMID 10716626, 11001804
- CBS: PMID 17534535
- MPO: PMID 15689384, 16430221, 11090610
- PAI-1 (SERPINE1): PMID 11460480
- tPA (PLAT): PMID 11460480
- PLG: PMID 11460480
- Thrombin (F2): PMID 15837518, 19674315
- Factor VII (F7): PMID 19674315, 10653827
- 5,10-Methylene-THF: PMID 12569109, 11001804
- Creatinine: PMID 12663279, 16239338
- 5-methyl-THF: PMID 12569109, 10833329, 16472406, 12860264, 3954771, 17045981
- THF: PMID 12569109
- MTHFR*: PMID 19450180, 12569109
- Homocysteine: PMID 10653827, 10833329, 19854035, 11447214, 14999406, 12831960, 19625220, 12860264, 12571671, 16472406, 12663279
- Pyridoxal 5'-phosphate: PMID 12831960, 12860264, 16472406
- Serine: PMID 11001804, 10716626
- LDL: PMID 18987785, 17311055, 19940234
- ACT (SERPINA3): PMID 10048303, 1848582
- VLDL-TAG: PMID 17511631
- LDLR: PMID 10048303, 3283935
- HDL-C: PMID 15976321
- VLDL: PMID 17511631, 18927507
- HDL: PMID 15976321, 19940234, 10468579
- APOB: PMID 17511631
- SRB1 (SCARB1): PMID 16120612
- LDL/APOB: PMID 12419480, 17964036
- VLDL/APOB: PMID 17511631
- oxLDL: PMID 18987785, 17311055, 19940234
- LDL-C: PMID 12419480, 17964036, 6668142
- Cholesterol: PMID 15976321
- ABCA1: PMID 15976321, 16120612
- SAA4: PMID 15976321, 4086942
- SAA3 (SAA3P): PMID 15976321, 4086942
- TAG: PMID 17511631, 11279066
- APOA1: PMID 15976321
- HDL: PMID 15976321
- SAA1: PMID 15976321, 4086942
- HDL/SAA: PMID 15976321, 4086942, 16120612
- APOE: PMID 3283935, 11279066
- APOA1-NO2Tyr: PMID 15314690
- APOA1: PMID 15976321, 10468579
- SAA2: PMID 15976321, 4086942
- HDL/APOA1: PMID 15976321
- Adenosylcobalamin: PMID 17163662, 18563633
- Methylcob(III)alamin: PMID 17163662, 11472746, 3954771, 17045981
- Vitamin B12/Cobalamin: PMID 17163662, 16846473, 9587028, 12860264, 6668142, 12571671, 16472406, 16239338, 19707742, 20110595, 16690356
- Cob(II)alamin: PMID 17163662, 11472746
- Vitamin B12 / cobalamin: PMID 17163662, 16846473, 9587028, 12860264, 6668142, 12571671, 16472406, 16239338
- Cob(I)alamin: PMID 11533328, 17163662, 11472746
- 8-OHdG: PMID 2602371
- vitamin D: PMID 6668142
- NO: PMID 11090610, 16430221, 14999406, 10377254
- N2O: PMID 10377254, 6107306
- D-dimer: PMID 11460480, 19413181
- TNFa: PMID 19854035, 16202558, 9368067
- HbA1c: PMID 11307174
- Fibrinogen: PMID 11251339, 11956665, 12860264
- IL1B: PMID 8413223, 19854035
- INSR: PMID 9368067, 17049925
- IL6: PMID 19854035, 11251339
- IL10 (IFNG): PMID 16835236
- ALB: PMID 19024248, 11012887
- INS: PMID 9368067, 17713401, 19707742
- Fibrin: PMID 15837518, 11460480
- RANTES (CCL5): PMID 15631778, 15117956
- IL6: PMID 19854035, 11251339, 20110595, 19803417
- HBA1: PMID 11307174
- sICAM-1 (ICAM1): PMID 16202558
- IL1B: PMID 8413223, 19854035, 9159205
- TNFa: PMID 19854035, 16202558, 9368067, 16690356, 9159205
- HBB: PMID 11307174
- CRP: PMID 19803417, 17311055, 16202558, 15668660, 12860264, 17960332
- Riboflavin: PMID 19403631, 6668142
- S-Adenosylhomocysteine: PMID 12569109, 18203897
- Methionine: PMID 15680219, 12569109, 10833329
- S-Adenosylmethionine: PMID 12569109, 11017945, 10720158, 11472746
- Succinyl-CoA: PMID 16846473, 18563633
- Methylmalonic acid: PMID 18563633, 12571671
- Cbl/TC: PMID 16846473, 9587028, 17163662
- Methylmalonic acid: PMID 18563633
- L-Methylmalonyl-CoA: PMID 16846473, 18563633
- Cbl/IF: PMID 16846473, 9587028, 17163662
- Cbl/HC: PMID 16846473, 9587028, 17163662
- D-Methylmalonyl-CoA: PMID 16846473, 18563633
- Cbl/TC: PMID 16846473, 9587028, 17163662, 16239338
- Nitrotyrosine: PMID 19415921
- Fructosamine: PMID 19024248
- Glucose: PMID 17713401, 11307174
- Ascorbic acid: PMID 18938145, 2992548, 1492101
References:
- Miyazaki M et al. (2008) Impaired cytokine response in myeloid dendritic cells in chronic hepatitis C virus infection regardless of enhanced expression of Toll-like receptors and retinoic acid inducible gene-I. J Med Virol. PMID 18428149
- Rampersaud GC et al. (2003) Folate: a key to optimizing health and reducing disease risk in the elderly. J Am Coll Nutr. PMID 12569109
- Holleran WM et al. (1990) Serine-palmitoyl transferase activity in cultured human keratinocytes. J Lipid Res. PMID 2246616
- Kovachy RJ et al. (1983) Recognition, isolation, and characterization of rat liver D-methylmalonyl coenzyme A hydrolase. J Biol Chem. PMID 6885824
- Inoue T et al. (2003) Mechanism of metal activation of human hematopoietic prostaglandin D synthase. Nat Struct Biol. PMID 12627223
- Stoffel W et al. (1968) Biosynthesis of dihydrosphingosine in vitro. Hoppe Seylers Z Physiol Chem. PMID 4386961
- Lu C et al. (2006) Identification and characterization of selenoprotein K: an antioxidant in cardiomyocytes. FEBS Lett. PMID 16962588
- Spassieva S et al. (2006) Necessary role for the Lag1p motif in (dihydro)ceramide synthase activity. J Biol Chem. PMID 16951403
- Bailey SW et al. (2009) The extremely slow and variable activity of dihydrofolate reductase in human liver and its implications for high folic acid intake. Proc Natl Acad Sci U S A. PMID 19706381
- Glickman JF et al. (2007) Farnesyl pyrophosphate synthase: real-time kinetics and inhibition by nitrogen-containing bisphosphonates in a scintillation assay. Assay Drug Dev Technol. PMID 17477829
- Yamaoka S et al. (2004) Expression cloning of a human cDNA restoring sphingomyelin synthesis and cell growth in sphingomyelin synthase-defective lymphoid cells. J Biol Chem. PMID 14976195
- Borzutzky A et al. (2009) Reversible severe combined immunodeficiency phenotype secondary to a mutation of the proton-coupled folate transporter. Clin Immunol. PMID 19740703
- Schnedl WJ et al. (2001) Hemoglobin variants and determination of glycated hemoglobin (HbA1c). Diabetes Metab Res Rev. PMID 11307174
- Hoyos B et al. (1989) Kappa B-specific DNA binding proteins: role in the regulation of human interleukin-2 gene expression. Science. PMID 2497518
- Walker GA et al. (1969) Enzymatic conversion of vitamin B 12a to adenosyl-B 12: evidence for the existence of two separate reducing systems. Arch Biochem Biophys. PMID 4390543
- Penning TM et al. (2004) Structure-function of human 3 alpha-hydroxysteroid dehydrogenases: genes and proteins. Mol Cell Endocrinol. PMID 15026176
- Izzo AA et al. (2009) Basal and Fasting/Refeeding-regulated Tissue Levels of Endogenous PPAR-alpha Ligands in Zucker Rats. Obesity (Silver Spring). PMID 19521349
- Chen Y et al. (1998) Expression and characterization of human group V phospholipase A2. Biochim Biophys Acta. PMID 9767110
- Abu-Soud HM et al. (2000) Nitric oxide is a physiological substrate for mammalian peroxidases. J Biol Chem. PMID 11090610
- Needleman P et al. (1979) Triene prostaglandins: prostacyclin and thromboxane biosynthesis and unique biological properties. Proc Natl Acad Sci U S A. PMID 218223
- Amaral JD et al. (2009) p53 and the regulation of hepatocyte apoptosis: implications for disease pathogenesis. Trends Mol Med. PMID 19822456
- Guimarães MJ et al. (1996) Identification of a novel selD homolog from eukaryotes, bacteria, and archaea: is there an autoregulatory mechanism in selenocysteine metabolism? Proc Natl Acad Sci U S A. PMID 8986768
- Mayer O Jr et al. (2002) The effects of folate supplementation on some coagulation parameters and oxidative status surrogates. Eur J Clin Pharmacol. PMID 11956665
- Ho AW et al. (2008) Tumor necrosis factor-alpha up-regulates the expression of CCL2 and adhesion molecules of human proximal tubular epithelial cells through MAPK signaling pathways. Immunobiology. PMID 18656701
- Galijasevic S et al. (2006) Myeloperoxidase metabolizes thiocyanate in a reaction driven by nitric oxide. Biochemistry. PMID 16430221
- Pedretti A et al. (2008) Homology modelling of human DHCR24 (seladin-1) and analysis of its binding properties through molecular docking and dynamics simulations. Steroids. PMID 18394665
- Bowser PA et al. (1978) Sphingomyelinase in pig and human epidermis. J Invest Dermatol. PMID 25935
- Gladyshev VN et al. (1998) A new human selenium-containing protein. Purification, characterization, and cDNA sequence. J Biol Chem. PMID 9535873
- Smith WL (2005) Cyclooxygenases, peroxide tone and the allure of fish oil. Curr Opin Cell Biol. PMID 15780594
- Ganji V et al. (2003) Demographic, health, lifestyle, and blood vitamin determinants of serum total homocysteine concentrations in the third National Health and Nutrition Examination Survey, 1988-1994. Am J Clin Nutr. PMID 12663279
- Zheng L et al. (2004) Apolipoprotein A-I is a selective target for myeloperoxidase-catalyzed oxidation and functional impairment in subjects with cardiovascular disease. J Clin Invest. PMID 15314690
- Zhao R et al. (2008) The proton-coupled folate transporter: impact on pemetrexed transport and on antifolates activities compared with the reduced folate carrier. Mol Pharmacol. PMID 18524888
- Nakamura MT et al. (2004) Structure, function, and dietary regulation of delta6, delta5, and delta9 desaturases. Annu Rev Nutr. PMID 15189125
- Houssa B et al. (1997) Cloning of a novel human diacylglycerol kinase (DGKtheta) containing three cysteine-rich domains, a proline-rich region, and a pleckstrin homology domain with an overlapping Ras-associating domain. J Biol Chem. PMID 9099683
- Anderson ME et al. (1982) Interconversion of leukotrienes catalyzed by purified gamma-glutamyl transpeptidase: concomitant formation of leukotriene D4 and gamma-glutamyl amino acids. Proc Natl Acad Sci U S A. PMID 6122208
- Singh S et al. (2007) Properties of an unusual heme cofactor in PLP-dependent cystathionine beta-synthase. Nat Prod Rep. PMID 17534535
- Magni G et al. (2004) Enzymology of NAD+ homeostasis in man. Cell Mol Life Sci. PMID 14704851
- Chanarin I (1980) Cobalamins and nitrous oxide: a review. J Clin Pathol. PMID 6107306
- Whanger PD (2009) Selenoprotein expression and function-Selenoprotein W. Biochim Biophys Acta. PMID 19464347
- Manieri W et al. (2007) Human glycinamide ribonucleotide transformylase: active site mutants as mechanistic probes. Biochemistry. PMID 17198385
- Zhang C et al. (2001) Homocysteine induces programmed cell death in human vascular endothelial cells through activation of the unfolded protein response. J Biol Chem. PMID 11447214
- Basu S (2008) F2-isoprostanes in human health and diseases: from molecular mechanisms to clinical implications. Antioxid Redox Signal. PMID 18522490
- Hooper PL et al. (1983) Vitamins, lipids and lipoproteins in a healthy elderly population. Int J Vitam Nutr Res. PMID 6668142
- White BA et al. (1981) Cofactor requiremets for 7 alpha-dehydroxylation of cholic and chenodeoxycholic acid in cell extracts of the intestinal anaerobic bacterium, Eubacterium species V.P.I. 13708. J Lipid Res. PMID 7276750
- Lykidis A et al. (1997) The role of CDP-diacylglycerol synthetase and phosphatidylinositol synthase activity levels in the regulation of cellular phosphatidylinositol content. J Biol Chem. PMID 9407135
- Remoli ME et al. (2007) NF-{kappa}B is required for STAT-4 expression during dendritic cell maturation. J Leukoc Biol. PMID 17046972
- Ho TC et al. (2008) 15-deoxy-Delta(12,14)-prostaglandin J2 induces vascular endothelial cell apoptosis through the sequential activation of MAPKS and p53. J Biol Chem. PMID 18718914
- Huerta C et al. (2009) Structure and mechanism of a eukaryotic FMN adenylyltransferase. J Mol Biol. PMID 19375431
- Klebanoff SJ (2005) Myeloperoxidase: friend and foe. J Leukoc Biol. PMID 15689384
- MacDonald IA et al. (1982) Formation of ursodeoxycholic acid from chenodeoxycholic acid by a 7 beta-hydroxysteroid dehydrogenase-elaborating Eubacterium aerofaciens strain cocultured with 7 alpha-hydroxysteroid dehydrogenase-elaborating organisms. Appl Environ Microbiol. PMID 6758698
- Panee J et al. (2007) Selenoprotein H is a redox-sensing high mobility group family DNA-binding protein that up-regulates genes involved in glutathione synthesis and phase II detoxification. J Biol Chem. PMID 17526492
- Grumolato L et al. (2008) Selenoprotein T is a PACAP-regulated gene involved in intracellular Ca2+ mobilization and neuroendocrine secretion. FASEB J. PMID 18198219
- Cipollone F et al. (2008) Cyclooxygenase and prostaglandin synthases in atherosclerosis: recent insights and future perspectives. Pharmacol Ther. PMID 18420277
- Johnson KR et al. (2003) Role of human sphingosine-1-phosphate phosphatase 1 in the regulation of intra- and extracellular sphingosine-1-phosphate levels and cell viability. J Biol Chem. PMID 12815058
- Bianco AC et al. (2006) Deiodinases: implications of the local control of thyroid hormone action. J Clin Invest. PMID 17016550
- Banerjee R (2006) B12 trafficking in mammals: A for coenzyme escort service. ACS Chem Biol. PMID 17163662
- Salem N Jr et al. (1999) In vivo conversion of linoleic acid to arachidonic acid in human adults. Prostaglandins Leukot Essent Fatty Acids. PMID 10471130
- Brigelius-Flohé R (1999) Tissue-specific functions of individual glutathione peroxidases. Free Radic Biol Med. PMID 10569628
- Sala A et al. (1990) Leukotriene E4 elimination and metabolism in normal human subjects. J Biol Chem. PMID 2174886
- Bleys J et al. (2007) Serum selenium and diabetes in U.S. adults. Diabetes Care. PMID 17392543
- Fowler B (1998) Genetic defects of folate and cobalamin metabolism. Eur J Pediatr. PMID 9587028
- Moreno JJ (2009) New aspects of the role of hydroxyeicosatetraenoic acids in cell growth and cancer development. Biochem Pharmacol. PMID 18761324
- Abate A et al. (2000) Synergistic inhibition of cyclooxygenase-2 expression by vitamin E and aspirin. Free Radic Biol Med. PMID 11121721
- Lucock M (2000) Folic acid: nutritional biochemistry, molecular biology, and role in disease processes. Mol Genet Metab. PMID 11001804
- Papp LV et al. (2007) From selenium to selenoproteins: synthesis, identity, and their role in human health. Antioxid Redox Signal. PMID 17508906
- Zamocky M et al. (2008) Evolution of catalases from bacteria to humans. Antioxid Redox Signal. PMID 18498226
- Sniderman AD (2002) How, when, and why to use apolipoprotein B in clinical practice. Am J Cardiol. PMID 12419480
- Horrobin DF (1993) Fatty acid metabolism in health and disease: the role of delta-6-desaturase. Am J Clin Nutr. PMID 8386433
- Fowler B et al. (2008) Causes of and diagnostic approach to methylmalonic acidurias. J Inherit Metab Dis. PMID 18563633
- Betsholtz IH et al. (1995) Cytochrome P450 CYP27-catalyzed oxidation of C27-steroid into C27-acid. J Steroid Biochem Mol Biol. PMID 7577714
- Pyne S et al. (2000) Sphingosine 1-phosphate signalling in mammalian cells. Biochem J. PMID 10880336
- Son YH et al. (2008) Roles of MAPK and NF-kappaB in interleukin-6 induction by lipopolysaccharide in vascular smooth muscle cells. J Cardiovasc Pharmacol. PMID 18209571
- Steinbrenner H et al. (2009) Protection against reactive oxygen species by selenoproteins. Biochim Biophys Acta. PMID 19268692
- Bailey JM et al. (1983) Characterization of 11-HETE and 15-HETE, together with prostacyclin, as major products of the cyclooxygenase pathway in cultured rat aorta smooth muscle cells. J Lipid Res. PMID 6418841
- Clifton PM et al. (1985) Effects of serum amyloid A protein (SAA) on composition, size, and density of high density lipoproteins in subjects with myocardial infarction. J Lipid Res. PMID 4086942
- Fang JY et al. (1997) Relationship of plasma folic acid and status of DNA methylation in human gastric cancer. J Gastroenterol. PMID 9085163
- Ben Jilani KE et al. (2007) Overexpression of selenoprotein H reduces Ht22 neuronal cell death after UVB irradiation by preventing superoxide formation. Int J Biol Sci. PMID 17389926